ESR1-PNRC1 complex
Homo sapiens, CORUM

No interaction between ESR1 and PNRC1 was found when cells were cultured in the absence of the ligand estradiol (E2).

Functions: nucleus; response to estradiol; cellular response to hormone stimulus
Drugs: Using co-immunoprecipitation experiments in HeLa cells, it was shown that estradiol (E2) increases the formation of the ESR1-PNRC1 complex (PMID: 10894149).
Cell line: HeLa cells
Purification: coimmunoprecipitation
Reference: PMID 10894149

Subunits (2):
- ESR1 (estrogen receptor 1): Estrogen receptor
- PNRC1 (proline rich nuclear receptor coactivator 1): Proline-rich nuclear receptor coactivator 1
